Hodgkinsine
KEGG compound C09211

[Properties]
  Formula: C33H38N6
  Exact mass: 518.3158
  Mol weight: 518.69

[Classification]
  Phytochemical compounds > Alkaloids > Alkaloids derived from tryptophan and anthranilic acid > Indole alkaloids

[Cross-references]
  CAS: 18210-71-4
  PubChem: 11402
  ChEBI: 5741
  KNApSAcK: C00001738
  NIKKAJI: J118.022C
